A KEGG ortholog group

[Functional classification]
KEGG Orthology (KO) > Brite Hierarchies > Protein families: genetic information processing > Ribosome biogenesis
KEGG Orthology (KO) > Brite Hierarchies > RNA family > Non-coding RNAs
Ribosome biogenesis > Related small nucleolar RNAs > Box C/D snoRNAs > SnoRNAs act as guides for 2'-O-ribose methylation
Non-coding RNAs > Small nucleolar RNA

The ortholog described above: small nucleolar RNA SNOR120
KEGG ortholog K28499
Symbol: SNOR120

[Genes in model organisms]
Arabidopsis thaliana (thale cress): AT1G19373, AT1G75163, AT5G01165

[References]
Chen HM and Wu SH. Mining small RNA sequencing data: a new approach to identify small nucleolar RNAs in Arabidopsis. Nucleic Acids Res 37:e69 (2009) PMID:19357091
